Phosphatidylinositol 4,5-Diphosphate
organism not stated, Comparative Toxicogenomics Database, MeSH D019269

Interactions in context:
- KCNQ2 protein binds to Phosphatidylinositol 4,5-Diphosphate (PMID 34509475)
- KCNQ3 protein binds to Phosphatidylinositol 4,5-Diphosphate (PMID 34509475)
- PLCB3 protein mutant form results in increased hydrolysis of Phosphatidylinositol 4,5-Diphosphate (PMID 25193662)
- Phosphatidylinositol 4,5-Diphosphate inhibits the reaction [PSEN1 protein mutant form inhibits the reaction [TRPM7 protein affects the transport of Calcium]] (PMID 22102510)
